LY 53857
Canis lupus familiaris, Comparative Toxicogenomics Database, MeSH C032663

Effects on cell and tissue processes:
- LY 53857 results in decreased vasoconstriction, in Blood Vessels (PMID 2105989)
